MNXR170153: reaction in the MetaNetX namespace

Reaction: NADH (MNXM10) + H(+) (MNXM1) + 7-oxo-glycodeoxycholate (MNXM745354) = glycocholate (MNXM1371202) + NAD(+) (MNXM8)
Mass and charge balanced.

The same reaction in each source database:
- Rhea 53852: glycocholate + NAD(+) = 7-oxo-glycodeoxycholate + NADH + H(+)
